# IPK2BETA, inositol polyphosphate multikinase beta (Arabidopsis thaliana)

Lipid-related gene in the LIPID MAPS Proteome Database (LMP010504). Gene ID 836298. UniProt Q9FLT2.

Synonyms: ARABIDOPSIS THALIANA INOSITOL POLYPHOSPHATE KINASE 2 BETA; ATIPK2BETA; inositol polyphosphate kinase 2 beta; INOSITOL POLYPHOSPHATE KINASE 2 BETA; IPK2B; IPK2BETA; MAC9.7; MAC9_7
Alternate names: inositol polyphosphate multikinase beta
EC Number: 2.7.1.140
Catalytic Activity: 2 ATP + 1D-myo-inositol 1,4,5-trisphosphate = 2 ADP + 1D-myo-inositol 1,3,4,5,6-pentakisphosphate.
Catalytic Activity: ATP + 1D-myo-inositol 1,3,4,6- tetrakisphosphate = ADP + 1D-myo-inositol 1,3,4,5,6- pentakisphosphate.
Disruption Phenotype: Loss-of-function mutant atIpk2beta-1 (T-DNA insertion) is fully complemented by AtIPK2alpha in tissue but not in seeds, leading to the generation of phytate-free seeds. {ECO:0000269 PubMed:16107538}.
Function: Inositol phosphate kinase with a broad substrate specificity. Phosphorylates inositol 1,4,5-trisphosphate (Ins(1,4,5)P3), inositol 1,4,5,6-tetrakisphosphate (Ins(1,4,5,6)P4), inositol 1,3,4,5-tetrakisphosphate (Ins(1,3,4,5)P4), inositol 1,3,4,6-tetrakisphosphate (Ins(1,3,4,6)P4) and inositol 1,2,3,4,6-pentakisphosphate (Ins(1,2,3,4,6)P5) but not inositol 1,4-bisphosphate (Ins(1,4)P2), inositol 1,3,4-trisphosphate (Ins(1,3,4)P3), inositol 1,2,6- trisphosphate (Ins(1,2,6)P3), inositol 3,4,5,6-tetrakisphosphate (Ins(3,4,5,6)P4), inositol 1,3,4,5,6-pentakisphosphate (Ins(1,3,4,5,6)P5), inositol 1,2,4,5,6-pentakisphosphate (Ins(1,2,4,5,6)P5) or inositol hexakisphosphate (InsP6). Involved in the auxin signaling pathway. Regulates axillary shoot branching and is required for phytate synthesis in seeds. {ECO:0000269 PubMed:12226109, ECO:0000269 PubMed:16107538, ECO:0000269 PubMed:17434984}.
Induction: Induced by auxin, but not by salt, abscisic acid, manitol, water or drought. {ECO:0000269 PubMed:12566584, ECO:0000269 PubMed:17434984}.
Ptm: Phosphorylated. {ECO:0000269 PubMed:12566584}.
Similarity: Belongs to the inositol phosphokinase (IPK) family. {ECO:0000305}.
Subcellular Location: Nucleus {ECO:0000269 PubMed:12566584}.
Tissue Specificity: Expressed in leaves, stems, roots, siliques and flowers. Detected in vascular strands, stigma cells, the abscission zones of fully elongated siliques, the root central cylinder and the root tip. {ECO:0000269 PubMed:12226109, ECO:0000269 PubMed:12566584}.
KEGG pathways: Inositol phosphate metabolism; Metabolic pathways
Reactome pathways: Synthesis of IPs in the nucleus
GO function: ATP binding (IEA); inositol-1,3,4-trisphosphate 6-kinase activity (IDA); inositol-1,4,5-trisphosphate 3-kinase activity (IEA); inositol-1,4,5-trisphosphate 6-kinase activity (IDA); inositol tetrakisphosphate 5-kinase activity (IEA); inositol tetrakisphosphate kinase activity (IDA); inositol trisphosphate kinase activity (IDA)
GO process: myo-inositol hexakisphosphate biosynthetic process (IMP); regulation of transcription, DNA-templated (TAS)
GO component: nucleus (IDA)
Domains: Inositol polyphosphate kinase